Reactions and enzymes of one metabolic pathway
- methylglutamate dehydrogenase (EC 1.5.99.5): N-methyl-L-glutamate + acceptor + H2O = L-glutamate + formaldehyde + reduced acceptor
   note: natural substrates, generic
   ids: KEGG R00609; MetaCyc METHYLGUTAMATE-DEHYDROGENASE-RXN; BRENDA BR40352
- alcohol oxidase (EC 1.1.3.13); cholesterol oxidase (EC 1.1.3.6): methanol + O2 = methanal + H2O2
   note: natural substrates
   ids: KEGG R00608; MetaCyc METHANOL-OXIDASE-RXN; BRENDA BS188877
- dimethylamine dehydrogenase (EC 1.5.8.1): dimethylamine + H2O + electron-transfer flavoprotein = methylamine + formaldehyde + reduced electron-transfer flavoprotein
   note: natural substrates, protein
   ids: KEGG R01588; BRENDA BR36967
- trimethylamine dehydrogenase (EC 1.5.8.2): trimethylamine + H2O + electron-transfer flavoprotein = dimethylamine + formaldehyde + reduced electron-transfer flavoprotein
   note: natural substrates, protein
   ids: KEGG R02511; BRENDA BR36968
- methylamine-glutamate N-methyltransferase (EC 2.1.1.21): methylamine + L-glutamate = NH3 + N-methyl-L-glutamate
   note: methylamine-glutamate N-methyltransferase; natural substrates
   ids: KEGG R01586; MetaCyc 2.1.1.21-RXN; BRENDA BR43888
- no enzyme assigned; chloride peroxidase (EC 1.11.1.10); catalase-peroxidase (EC 1.11.1.21) [Escherichia coli K-12 katG]; catalase (EC 1.11.1.6) [Homo sapiens CAT; Mus musculus Cat; Saccharomyces cerevisiae S288C CTA1, CTT1; Escherichia coli K-12 katE; Arabidopsis thaliana CAT1, CAT2, CAT3; Bacillus subtilis subsp. subtilis str. 168 katA, katE, katX, ydbD]; tyrosinase (EC 1.14.18.1) [Homo sapiens TYR; Mus musculus Tyr]: 2 H2O2 = O2 + 2 H2O
   note: natural substrates
   ids: KEGG R00009; MetaCyc CATAL-RXN,TRANS-RXN0-474; SABIO-RK 373; BRENDA BR40494
Gene names in square brackets are Swiss-Prot proteins with that EC number.

Pathway: methane metabolism (BRENDA pathway; reactions matched in BKMS-react)